# SRCIN1
Organism: Homo sapiens
Identifier: Q9C0H9
Protein name: SRC kinase signaling inhibitor 1

Regulation collected from pathway and interaction resources:
- SRC (Proto-oncogene tyrosine-protein kinase Src) activates SRCIN1 [Adhesome, DOMINO, SIGNOR; PMID 17525734, 8647432]
- ABL1 (Tyrosine-protein kinase ABL1) acts on SRCIN1 [PhosphoSite, SIGNOR, iPTMnet; PMID 23383002]
- ALK (ALK tyrosine kinase receptor) acts on SRCIN1 [PhosphoSite, iPTMnet; PMID 23383002]
- hsa-miR-150 targets the mRNA of SRCIN1 [miRTarBase; PMID 24456795]
- hsa-miR-208a-3p targets the mRNA of SRCIN1 [miRTarBase; PMID 31432113]
- hsa-miR-211-3p targets the mRNA of SRCIN1 [miRTarBase; PMID 32964035]
- hsa-miR-374a-5p targets the mRNA of SRCIN1 [miRTarBase; PMID 25554419]
- hsa-miR-665 targets the mRNA of SRCIN1 [miRTarBase; PMID 32010277]
- hsa-miR-873 targets the mRNA of SRCIN1 [miRTarBase; PMID 26807196]
- Phosphorylation at Tyr264 by ABL1 [PhosphoSite, SIGNOR; PMID 23383002]
- Phosphorylation at Tyr396 by ABL1 [PhosphoSite, SIGNOR; PMID 23383002]; ALK [PhosphoSite]
- Binding partners, no direction known: BCAR1 [Adhesome, HPRD, SPIKE; PMID 14657239]; CSK [Adhesome, ELM, HINT; PMID 17525734, 23383002]; SNAP25 [HPRD, Lit-BM-17; PMID 10625663]; SORBS3 [Adhesome, Lit-BM-17; PMID 18662323]

Intercellular roles and location: intracellular, intracellular intercellular related